PTPN4 (Homo sapiens): relations recorded in HumanCyc
The pairs below are inferred automatically from reactions and complexes. Any citations are for those, not for the pair itself.

PTPN4 catalyses a step that precedes the step catalysed by SELENOO [PMID 30270044]; TPST1 [PMID 9501187]; TPST2.